Regulon: LexA regulon
Species: Nitrobacter winogradskyi Nb-255
Database: RegPrecise 3
Biological process: SOS response
Effector: DNA damage
Regulator family: LexA
Regulator locus tag: Nwi_1841
Regulog: LexA - Rhizobiales
Regulator type: Transcription factor
Regulation mode: repressor
Size: 10 genes in 8 operons
Method: comparative genomics reconstruction; positions are relative to the first gene's start codon

Regulated operons:
- imuA-imuB-dnaE2. Site: GAACATATAGTGAAC at -61 (score 1.4). Genes: imuA (Nwi_2257): Predicted RecA/RadA recombinase; imuB (Nwi_2256): DNA polymerase-like protein PA0670; dnaE2 (Nwi_2255): DNA polymerase III alpha subunit (EC 2.7.7.7).
- lexA. Site: GTTCATGATTTGTTT at -108 (score 5.2). Genes: lexA (Nwi_1841): SOS-response repressor and protease LexA (EC 3.4.21.88).
- uvrA. Site: GTTCTATCTACGTTC at -122 (score 4.5). Genes: uvrA (Nwi_1568): Excinuclease ABC subunit A.
- PF04055. Site: GTTCTTGCTTTGTTC at -38 (score 5.6). Genes: PF04055 (Nwi_2600): Radical SAM domain protein.
- dnaE. Site: GAACAAATAGGGAAC at -294 (score 0.5). Genes: dnaE (Nwi_1860): DNA polymerase III alpha subunit (EC 2.7.7.7).
- recA. Sites: GAACATATTGCGAAC at -106 (score 1.6); GAACAAATGGGGTAC at -88 (score 0.7). Genes: recA (Nwi_1280): Recombinase A.
- yifB. Site: GTTCTCTTAATGTTC at -67 (score 4.6). Genes: yifB (Nwi_0118): Conserved hypothetical protein.
- ssb. Site: GAACAAATATAGAAC at -199 (score 1.1). Genes: ssb (Nwi_1566): Single-stranded DNA-binding protein.
